Data on one enzyme class from the literature (BRENDA)
Reaction: proteolytic degradation of proteins

Boeckmann, B.; Bairoch, A.; Apweiler, R.; Blatter, M.C.; Estreicher, A.; Gasteiger, E.; Martin M.J.; Michoud, K.; O'Donovan, C.; Phan, I.; Pilbout, S.; Schneider, M. The SWISS-PROT protein knowledgebase and its supplement TrEMBL (2003), Nucleic Acids Res., 31, 365-370.
Organisms: Mus musculus, Rattus norvegicus
Natural substrates and products: proteins + H2O -> peptides [Mus musculus, Rattus norvegicus]

Kim, E.; Nishimura, H.; Baba, T. Differential localization of ADAM1a and ADAM1b in the endoplasmic reticulum of testicular germ cells and on the surface of epididymal sperm (2003), Biochem. Biophys. Res. Commun., 304, 313-319.
Organisms: Mus musculus
Natural substrates and products: proteins + H2O -> peptides (potential roles of isozyme a and b in spermatogenesis and fertilization)
Substrates and products: proteins + H2O -> peptides
Localisation: endoplasmic reticulum (of germ cells, contains exclusively isozyme a); membrane (cell surface fof epididymal sperm, contains exclusively isozyme b)
Source tissue: germ cell (isozyme a); isozymes precursors form in each case a heterodimer with ADAM2; sperm (epididymal, isozyme b); testis (2 isozymes)
Post-translational modification: glycoprotein (N-glycosylation); proteolytic modification (isozyme a is partially processed to a 48 kDa mature protein in round and elongating spermatids, isozyme b precursor is totally processed to a 63 kDa intermediate during spermatogenesis and finally to a 60 kDa mature protein during sperm transit in the epididymis)
Subunits: x * 48000, mature isozyme a, SDS-PAGE, x * 60000, mature isozyme b, SDS-PAGE, x * 100000, precursor of isozyme a, SDS-PAGE, x * 120000, precursor of isozyme b, SDS-PAGE
Molecular weight: 48000 Da (x * 48000, mature isozyme a, SDS-PAGE, x * 60000, mature isozyme b, SDS-PAGE, x * 100000, precursor of isozyme a, SDS-PAGE, x * 120000, precursor of isozyme b, SDS-PAGE); 60000 Da (x * 48000, mature isozyme a, SDS-PAGE, x * 60000, mature isozyme b, SDS-PAGE, x * 100000, precursor of isozyme a, SDS-PAGE, x * 120000, precursor of isozyme b, SDS-PAGE); 100000 Da (x * 48000, mature isozyme a, SDS-PAGE, x * 60000, mature isozyme b, SDS-PAGE, x * 100000, precursor of isozyme a, SDS-PAGE, x * 120000, precursor of isozyme b, SDS-PAGE); 120000 Da (x * 48000, mature isozyme a, SDS-PAGE, x * 60000, mature isozyme b, SDS-PAGE, x * 100000, precursor of isozyme a, SDS-PAGE, x * 120000, precursor of isozyme b, SDS-PAGE)

Evans, J.P.; Schultz, R.M.; Kopf, G.S. Characterization of the binding of recombinant mouse sperm fertilin alpha subunit to mouse eggs: evidence for function as a cell adhesion molecule in sperm-egg binding (1997), Dev. Biol., 187, 94-106.
Organisms: Mus musculus
Reaction and mechanism: proteolytic degradation of proteins (mechanism)
Natural substrates and products: the enzyme mediates the cell-cell membrane fusion of egg and sperm; proteins + H2O -> peptides
Metals and ions: Ca2+ (activates, required); Mg2+ (activates); Mn2+ (activates); divalent cations are required for membrane fusion
Inhibitors (-): binding to the egg is reduced by treatment with chymotrypsin
Localisation: membrane (on the cell surface)
Source tissue: sperm
Subunits: dimer; the alpha subunit contains a putative fusion peptide, beta subunit contains a soluble disintegrin ligand
Cloning: expression of subunit alpha as fusion protein with maltose binding protein in Escherichia coli DH5alpha

Blobel, C.P.; Wolfsberg, T.G.; Turck, C.W.; Myles, D.G.; Primakoff, P.; White, J.M. A potential fusion peptide and an integrin ligand domain in a protein active in sperm-egg fusion (1992), Nature, 356, 248-252.
Organisms: Homo sapiens
Natural substrates and products: the enzyme mediates the cell-cell membrane fusion of egg and sperm; proteins + H2O -> peptides
Localisation: plasma membrane (type I integral membrane glycoprotein, on the surface of sperm)
Source tissue: sperm
Post-translational modification: glycoprotein (N-glycosylation); proteolytic modification (processing of precursor to mature protein)
Subunits: dimer (1 * 60000, alpha subunit, + 1 * 44000, beta subunit, SDS-PAGE); the alpha subunit contains a putative fusion peptide, beta subunit contains a soluble disintegrin ligand
Molecular weight: 44000 Da (1 * 60000, alpha subunit, + 1 * 44000, beta subunit, SDS-PAGE); 60000 Da (1 * 60000, alpha subunit, + 1 * 44000, beta subunit, SDS-PAGE)
Cloning: DNA and amino acid sequence determination, alpha and beta subunits

Wolfsberg, T.G.; Bazan, J.F.; Blobel, C.P.; Myles, D.G.; Primakoff, P.; White, J.M. The precursor region of a protein active in sperm-egg fusion contains a metalloprotease and a disintegrin domain: structural, functional, and evolutionary implications (1993), Proc. Natl. Acad. Sci. USA, 90, 10783-10787.
Organisms: Cavia porcellus
Reaction and mechanism: proteolytic degradation of proteins (mechanism)
Natural substrates and products: the enzyme mediates the cell-cell membrane fusion of egg and sperm; proteins + H2O -> peptides
Metals and ions: Zn2+ (metalloprotease domain in the beta subunit precursor region, but not in the mature protein, the alpha-subunit conatins a metalloprotease domain, which is the active site, in the mature from with the consensus sequence HEXXHXXGXXHE)
Localisation: membrane (on the cell surface)
Source tissue: sperm
Post-translational modification: proteolytic modification (processing of the subunit a and b precursors to mature proteins during sperm development)
Subunits: domain organization, the alpha subunit contains a putative fusion peptide, beta subunit contains a soluble disintegrin ligand

Nishimura, H.; Kim, E.; Nakanishi, T.; Baba, T. Possible function of the ADAM1a/ADAM2 Fertilin complex in the appearance of ADAM3 on the sperm surface (2004), J. Biol. Chem., 279, 34957-34962.
Organisms: Mus musculus
Localisation: endoplasmic reticulum
Source tissue: sperm
Variants: ADAM1a-deficient mice, capable of fertilizing cumulus-intact, zona pellucida-intact eggs in vitro
Application: medicine (loss of ADAM1a results in male infertility due to severely impaired ability of sperm to migrate from the uterus into the oviduct through the uterotubul junction)

Kim, E.; Yamashita, M.; Nakanishi, T.; Park, K.E.; Kimura, M.; Kashiwabara, S.; Baba, T. Mouse sperm lacking ADAM1b/ADAM2 fertilin can fuse with the egg plasma membrane and effect fertilization (2006), J. Biol. Chem., 281, 5634-5639.
Organisms: Mus musculus
Source tissue: sperm
Variants: ADAM1b deficient mice, no significant defect in sperm functions such as migration from the uterus into oviduct, binding to egg zona pellucida, and fusion with zona pellucida-free eggs, but severe reduction of ADAM2 on cell surface
Application: medicine (crucial role of ADAM1b/ADAM2 fertilin not in the sperm/egg fusion, but in the appearance of these two ADAMs on the sperm surface)

Gan, S.W.; Xin, L.; Torres, J. The transmembrane homotrimer of ADAM 1 in model lipid bilayers (2007), Protein Sci., 16, 285-292.
Organisms: Cavia porcellus
Localisation: plasma membrane
Subunits: homotrimer (3 * 3600, estimated from SDS-PAGE band pattern)
Molecular weight: 10800 Da (estimated from SDS-PAGE band pattern)

Fabrega, A.; Guyonnet, B.; Dacheux, J.L.; Gatti, J.L.; Puigmule, M.; Bonet, S.; Pinart, E. Expression, immunolocalization and processing of fertilins ADAM-1 and ADAM-2 in the boar (Sus domesticus) spermatozoa during epididymal maturation (2011), Reprod. Biol. Endocrinol., 9, 96.
Organisms: Sus scrofa
Function: physiological function (ADAM-1 forms a fertilin complex involved in key steps of the sperm-oocyte membrane interaction)
Localisation: membrane
Source tissue: epididymis; spermatozoon; testis (high expression, proteolytic processing occurs mainly in the testis); vas efferens
Post-translational modification: glycoprotein
Subunits: homodimer (x * 50000-55000, SDS-PAGE)
Molecular weight: 95000 Da (unprocessed expected mass of ADAM-1); 100000 Da (gel filtration)

Enzyme: EC 3.4.24.B8: ADAM1 endopeptidase.
Class: Hydrolases > Acting on peptide bonds (peptidases) > Metalloendopeptidases
Synonyms: a disintegrin and metalloprotease 1, a disintegrin and metalloproteinase domain 1, a disintegrin and metalloproteinase domain 1a, a disintegrin and metalloproteinase domain 1b, ADAM 1, ADAM 1a, ADAM 1b, ADAM-1, ADAM1, ADAM1a, ADAM1b, fertilin, fertilin alpha, fertilin alpha 1a subunit, fertilin alpha 1b subunit, fertilin alpha subunit, M12.201, PH-30
Boeckmann 2003, Protein: Adam1a (Q60813), Adam1b (Q8R534) (Adam1a (Q60813): precursor; Adam1b (Q8R534): precursor) [Mus musculus]; Adam1 (P70505) (precursor) [Rattus norvegicus]
Boeckmann 2003, Names used: a disintegrin and metalloproteinase domain 1 [Rattus norvegicus]; a disintegrin and metalloproteinase domain 1a [Mus musculus]; a disintegrin and metalloproteinase domain 1b [Mus musculus]; ADAM 1 [Rattus norvegicus]; ADAM 1a [Mus musculus]; ADAM 1b [Mus musculus]; fertilin alpha 1a subunit [Mus musculus]; fertilin alpha 1b subunit [Mus musculus]; fertilin alpha subunit [Rattus norvegicus]; M12.201 (Merops-ID) [Mus musculus, Rattus norvegicus]
Kim 2003, Protein: 2 isozymes A and B
Kim 2003, Names used: a disintegrin and metalloprotease 1; ADAM1; fertilin alpha (heterodimeric protein consisting of ADAM1 and ADAM2 located on the surface of sperm); M12.201 (Merops-ID)
Evans 1997, Names used: fertilin; M12.201 (Merops-ID); PH-30
Blobel 1992, Names used: M12.201 (Merops-ID); PH-30
Wolfsberg 1993, Protein: Q60410
Wolfsberg 1993, Names used: M12.201 (Merops-ID); PH-30
Nishimura 2004, Names used: ADAM1a
Kim 2006, Names used: ADAM1b
Gan 2007, Names used: a disintegrin and metalloprotease 1; ADAM 1; fertilin alpha
Fabrega 2011, Names used: ADAM-1; fertilin alpha